Organism: Leishmania infantum

Sub-pathway: AMP from IMP
Step 1 of 2: Adenylosuccinate synthetase, gene LinJ13.1120, UniProt A4HVP7, EC 6.3.4.4
  IMP + L-aspartate + GTP = N(6)-(1,2-dicarboxyethyl)-AMP + GDP + phosphate + 2 H(+) [RHEA:15753]
  Cofactors: Mg(2+)
  Location: Cytoplasm
  Function: Plays an important role in the salvage pathway for purine nucleotide biosynthesis. Catalyzes the first committed step in the biosynthesis of AMP from IMP (By similarity).
  Evidence for the pathway: by sequence model

Pathway: AMP biosynthesis via de novo pathway (purine metabolism) in Leishmania infantum.
